Aminoacyl-tRNA biosynthesis in Komagataella pastoris
Subsystem of Irani2015 - Genome-scale metabolic model of P.pastoris N-glycosylation (BioModels BIOMD0000001096), a genome-scale metabolic model of Komagataella pastoris. It holds 50 reactions and 41 genes.

1. L-Tyrosine:tRNA(Tyr) ligase (AMP-forming)
   ATP_C10H16N5O13P3 + L-Tyrosine_C9H11NO3 + tRNA(Tyr)_C15H21N5O10PR(C5H8O6PR)n -> Diphosphate_H4O7P2 + AMP_C10H14N5O7P + L-Tyrosyl-tRNA(Tyr)_C24H30N6O12PR(C5H8O6PR)n  (mitochondrion)
   Genes: PAS_chr3_1110

2. L-Tyrosine:tRNA(Tyr) ligase (AMP-forming)
   ATP_C10H16N5O13P3 + L-Tyrosine_C9H11NO3 + tRNA(Tyr)_C15H21N5O10PR(C5H8O6PR)n -> Diphosphate_H4O7P2 + AMP_C10H14N5O7P + L-Tyrosyl-tRNA(Tyr)_C24H30N6O12PR(C5H8O6PR)n  (cytosol)
   Genes: PAS_chr4_0522

3. L-Methionine:tRNAMet ligase (AMP-forming)
   ATP_C10H16N5O13P3 + L-Methionine_C5H11NO2S + tRNA(Met)_C15H21N5O10PR(C5H8O6PR)n -> Diphosphate_H4O7P2 + AMP_C10H14N5O7P + L-Methionyl-tRNA_C20H30N6O11PSR(C5H8O6PR)n  (mitochondrion)
   Genes: PAS_chr2-1_0396

4. 10-Formyltetrahydrofolate:L-methionyl-tRNA N-formyltransferase
   10-Formyltetrahydrofolate_C20H23N7O7 + L-Methionyl-tRNA_C20H30N6O11PSR(C5H8O6PR)n -> Tetrahydrofolate_C19H23N7O6 + N-Formylmethionyl-tRNA_C21H30N6O12PSR(C5H8O6PR)n  (mitochondrion)
   Genes: PAS_chr1-1_0212

5. L-Methionine:tRNAMet ligase (AMP-forming)
   ATP_C10H16N5O13P3 + L-Methionine_C5H11NO2S + tRNA(Met)_C15H21N5O10PR(C5H8O6PR)n -> Diphosphate_H4O7P2 + AMP_C10H14N5O7P + L-Methionyl-tRNA_C20H30N6O11PSR(C5H8O6PR)n  (cytosol)
   Genes: PAS_chr2-1_0346

6. L-Serine:tRNA(Ser) ligase (AMP-forming)
   ATP_C10H16N5O13P3 + L-Serine_C3H7NO3 + tRNA(Ser)_C10H17O10PR2(C5H8O6PR)n -> Diphosphate_H4O7P2 + AMP_C10H14N5O7P + L-Seryl-tRNA(Ser)_C13H22NO12PR2(C5H8O6PR)n  (mitochondrion)
   Genes: PAS_chr1-4_0104

7. L-Serine:tRNA(Ser) ligase (AMP-forming)
   ATP_C10H16N5O13P3 + L-Serine_C3H7NO3 + tRNA(Ser)_C10H17O10PR2(C5H8O6PR)n -> Diphosphate_H4O7P2 + AMP_C10H14N5O7P + L-Seryl-tRNA(Ser)_C13H22NO12PR2(C5H8O6PR)n  (cytosol)
   Genes: PAS_chr1-4_0463

8. L-serine:tRNASec ligase (AMP-forming)
   ATP_C10H16N5O13P3 + L-Serine_C3H7NO3 + tRNA(Sec)_C10H17O10PR2(C5H8O6PR)n -> Diphosphate_H4O7P2 + AMP_C10H14N5O7P + L-Seryl-tRNA(Sec)_C13H22NO12PR2(C5H8O6PR)n  (mitochondrion)
   Genes: PAS_chr1-4_0104

9. L-serine:tRNASec ligase (AMP-forming)
   ATP_C10H16N5O13P3 + L-Serine_C3H7NO3 + tRNA(Sec)_C10H17O10PR2(C5H8O6PR)n -> Diphosphate_H4O7P2 + AMP_C10H14N5O7P + L-Seryl-tRNA(Sec)_C13H22NO12PR2(C5H8O6PR)n  (cytosol)
   Genes: PAS_chr1-4_0463

10. L-Aspartate:tRNA(Asp) ligase (AMP-forming)
   ATP_C10H16N5O13P3 + L-Aspartate_C4H7NO4 + tRNA(Asp)_C10H17O10PR2(C5H8O6PR)n -> Diphosphate_H4O7P2 + AMP_C10H14N5O7P + L-Aspartyl-tRNA(Asp)_C14H22NO13PR2(C5H8O6PR)n  (cytosol)
   Genes: PAS_chr1-4_0095

11. L-Aspartate:tRNA(Asp) ligase (AMP-forming)
   ATP_C10H16N5O13P3 + L-Aspartate_C4H7NO4 + tRNA(Asp)_C10H17O10PR2(C5H8O6PR)n -> Diphosphate_H4O7P2 + AMP_C10H14N5O7P + L-Aspartyl-tRNA(Asp)_C14H22NO13PR2(C5H8O6PR)n  (mitochondrion)
   Genes: PAS_chr4_0101

12. Glycine:tRNA(Gly) ligase (AMP-forming)
   ATP_C10H16N5O13P3 + Glycine_C2H5NO2 + tRNA(Gly)_C10H17O10PR2(C5H8O6PR)n -> Diphosphate_H4O7P2 + AMP_C10H14N5O7P + Glycyl-tRNA(Gly)_C12H20NO11PR2(C5H8O6PR)n  (cytosol)
   Genes: PAS_chr3_0376

13. Glycine:tRNA(Gly) ligase (AMP-forming)
   ATP_C10H16N5O13P3 + Glycine_C2H5NO2 + tRNA(Gly)_C10H17O10PR2(C5H8O6PR)n -> Diphosphate_H4O7P2 + AMP_C10H14N5O7P + Glycyl-tRNA(Gly)_C12H20NO11PR2(C5H8O6PR)n  (mitochondrion)
   Genes: PAS_chr3_0376

14. L-Proline:tRNA(Pro) ligase (AMP-forming)
   ATP_C10H16N5O13P3 + L-Proline_C5H9NO2 + tRNA(Pro)_C10H17O10PR2(C5H8O6PR)n -> Diphosphate_H4O7P2 + AMP_C10H14N5O7P + L-Prolyl-tRNA(Pro)_C15H24NO11PR2(C5H8O6PR)n  (cytosol)
   Genes: PAS_chr2-2_0209

15. L-Proline:tRNA(Pro) ligase (AMP-forming)
   ATP_C10H16N5O13P3 + L-Proline_C5H9NO2 + tRNA(Pro)_C10H17O10PR2(C5H8O6PR)n -> Diphosphate_H4O7P2 + AMP_C10H14N5O7P + L-Prolyl-tRNA(Pro)_C15H24NO11PR2(C5H8O6PR)n  (mitochondrion)
   Genes: PAS_chr1-1_0391

16. L-Cysteine:tRNA(Cys) ligase (AMP-forming)
   ATP_C10H16N5O13P3 + L-Cysteine_C3H7NO2S + tRNA(Cys)_C15H21N5O10PR(C5H8O6PR)n -> Diphosphate_H4O7P2 + AMP_C10H14N5O7P + L-Cysteinyl-tRNA(Cys)_C18H26N6O11PSR(C5H8O6PR)n  (cytosol)
   Genes: PAS_chr1-4_0514

17. L-Cysteine:tRNA(Cys) ligase (AMP-forming)
   ATP_C10H16N5O13P3 + L-Cysteine_C3H7NO2S + tRNA(Cys)_C15H21N5O10PR(C5H8O6PR)n -> Diphosphate_H4O7P2 + AMP_C10H14N5O7P + L-Cysteinyl-tRNA(Cys)_C18H26N6O11PSR(C5H8O6PR)n  (mitochondrion)

18. L-Glutamine:tRNA(Gln) ligase (AMP-forming)
   ATP_C10H16N5O13P3 + L-Glutamine_C5H10N2O3 + tRNA(Gln)_C15H21N5O10PR(C5H8O6PR)n -> Diphosphate_H4O7P2 + AMP_C10H14N5O7P + Glutaminyl-tRNA_C20H29N7O12PR(C5H8O6PR)n  (cytosol)
   Genes: PAS_chr3_0285

19. L-Glutamine:tRNA(Gln) ligase (AMP-forming)
   ATP_C10H16N5O13P3 + L-Glutamine_C5H10N2O3 + tRNA(Gln)_C15H21N5O10PR(C5H8O6PR)n -> Diphosphate_H4O7P2 + AMP_C10H14N5O7P + Glutaminyl-tRNA_C20H29N7O12PR(C5H8O6PR)n  (mitochondrion)

20. L-Arginine:tRNA(Arg) ligase (AMP-forming)
   ATP_C10H16N5O13P3 + L-Arginine_C6H14N4O2 + tRNA(Arg)_C15H21N5O10PR(C5H8O6PR)n -> Diphosphate_H4O7P2 + AMP_C10H14N5O7P + L-Arginyl-tRNA(Arg)_C21H33N9O11PR(C5H8O6PR)n  (mitochondrion)

21. L-Tryptophan -tRNA(Trp) ligase (AMP-forming)
   ATP_C10H16N5O13P3 + L-Tryptophan_C11H12N2O2 + tRNA(Trp)_C15H21N5O10PR(C5H8O6PR)n -> Diphosphate_H4O7P2 + AMP_C10H14N5O7P + L-Tryptophanyl-tRNA(Trp)_C26H31N7O11PR(C5H8O6PR)n  (mitochondrion)
   Genes: PAS_chr2-2_0245

22. L-Tryptophan -tRNA(Trp) ligase (AMP-forming)
   ATP_C10H16N5O13P3 + L-Tryptophan_C11H12N2O2 + tRNA(Trp)_C15H21N5O10PR(C5H8O6PR)n -> Diphosphate_H4O7P2 + AMP_C10H14N5O7P + L-Tryptophanyl-tRNA(Trp)_C26H31N7O11PR(C5H8O6PR)n  (cytosol)
   Genes: PAS_chr3_0165

23. L-Phenylalanine:tRNA(Ala) ligase (AMP-forming)
   ATP_C10H16N5O13P3 + L-Phenylalanine_C9H11NO2 + tRNA(Phe)_C10H17O10PR2(C5H8O6PR)n -> Diphosphate_H4O7P2 + AMP_C10H14N5O7P + L-Phenylalanyl-tRNA(Phe)_C19H26NO11PR2(C5H8O6PR)n  (cytosol)
   Genes: PAS_chr3_0144 and PAS_chr4_0276

24. L-Phenylalanine:tRNA(Ala) ligase (AMP-forming)
   ATP_C10H16N5O13P3 + L-Phenylalanine_C9H11NO2 + tRNA(Phe)_C10H17O10PR2(C5H8O6PR)n -> Diphosphate_H4O7P2 + AMP_C10H14N5O7P + L-Phenylalanyl-tRNA(Phe)_C19H26NO11PR2(C5H8O6PR)n  (mitochondrion)
   Genes: PAS_chr1-4_0558

25. L-Histidine:tRNA(His) ligase (AMP-forming)
   ATP_C10H16N5O13P3 + L-Histidine_C6H9N3O2 + tRNA(His)_C10H17O10PR2(C5H8O6PR)n -> Diphosphate_H4O7P2 + AMP_C10H14N5O7P + L-Histidyl-tRNA(His)_C16H24N3O11PR2(C5H8O6PR)n  (cytosol)
   Genes: PAS_chr1-3_0244

26. L-Histidine:tRNA(His) ligase (AMP-forming)
   ATP_C10H16N5O13P3 + L-Histidine_C6H9N3O2 + tRNA(His)_C10H17O10PR2(C5H8O6PR)n -> Diphosphate_H4O7P2 + AMP_C10H14N5O7P + L-Histidyl-tRNA(His)_C16H24N3O11PR2(C5H8O6PR)n  (mitochondrion)
   Genes: PAS_chr1-3_0244

27. L-Asparagine:tRNA(Asn) ligase (AMP-forming)
   ATP_C10H16N5O13P3 + L-Asparagine_C4H8N2O3 + tRNA(Asn)_C10H17O10PR2(C5H8O6PR)n -> Diphosphate_H4O7P2 + AMP_C10H14N5O7P + L-Asparaginyl-tRNA(Asn)_C14H23N2O12PR2(C5H8O6PR)n  (mitochondrion)
   Genes: PAS_chr1-1_0392

28. L-Asparagine:tRNA(Asn) ligase (AMP-forming)
   ATP_C10H16N5O13P3 + L-Asparagine_C4H8N2O3 + tRNA(Asn)_C10H17O10PR2(C5H8O6PR)n -> Diphosphate_H4O7P2 + AMP_C10H14N5O7P + L-Asparaginyl-tRNA(Asn)_C14H23N2O12PR2(C5H8O6PR)n  (cytosol)
   Genes: PAS_chr1-1_0390

29. L-Threonine:tRNA(Thr) ligase (AMP-forming)
   ATP_C10H16N5O13P3 + L-Threonine_C4H9NO3 + tRNA(Thr)_C10H17O10PR2(C5H8O6PR)n -> Diphosphate_H4O7P2 + AMP_C10H14N5O7P + L-Threonyl-tRNA(Thr)_C14H24NO12PR2(C5H8O6PR)n  (mitochondrion)
   Genes: PAS_chr2-1_0673

30. L-Threonine:tRNA(Thr) ligase (AMP-forming)
   ATP_C10H16N5O13P3 + L-Threonine_C4H9NO3 + tRNA(Thr)_C10H17O10PR2(C5H8O6PR)n -> Diphosphate_H4O7P2 + AMP_C10H14N5O7P + L-Threonyl-tRNA(Thr)_C14H24NO12PR2(C5H8O6PR)n  (cytosol)
   Genes: PAS_chr2-2_0238

31. L-Leucine:tRNA(Leu) ligase (AMP-forming)
   ATP_C10H16N5O13P3 + L-Leucine_C6H13NO2 + tRNA(Leu)_C15H21N5O10PR(C5H8O6PR)n -> Diphosphate_H4O7P2 + AMP_C10H14N5O7P + L-Leucyl-tRNA_C21H32N6O11PR(C5H8O6PR)n  (mitochondrion)
   Genes: PAS_chr1-4_0534

32. L-Leucine:tRNA(Leu) ligase (AMP-forming)
   ATP_C10H16N5O13P3 + L-Leucine_C6H13NO2 + tRNA(Leu)_C15H21N5O10PR(C5H8O6PR)n -> Diphosphate_H4O7P2 + AMP_C10H14N5O7P + L-Leucyl-tRNA_C21H32N6O11PR(C5H8O6PR)n  (cytosol)
   Genes: PAS_chr4_0393

33. L-Isoleucine:tRNA(Ile) ligase (AMP-forming)
   ATP_C10H16N5O13P3 + L-Isoleucine_C6H13NO2 + tRNA(Ile)_C15H21N5O10PR(C5H8O6PR)n -> Diphosphate_H4O7P2 + AMP_C10H14N5O7P + L-Isoleucyl-tRNA(Ile)_C21H32N6O11PR(C5H8O6PR)n  (mitochondrion)
   Genes: PAS_chr2-1_0123

34. L-Isoleucine:tRNA(Ile) ligase (AMP-forming)
   ATP_C10H16N5O13P3 + L-Isoleucine_C6H13NO2 + tRNA(Ile)_C15H21N5O10PR(C5H8O6PR)n -> Diphosphate_H4O7P2 + AMP_C10H14N5O7P + L-Isoleucyl-tRNA(Ile)_C21H32N6O11PR(C5H8O6PR)n  (cytosol)
   Genes: PAS_chr4_0709

35. L-Lysine:tRNALys ligase (AMP-forming)
   ATP_C10H16N5O13P3 + L-Lysine_C6H14N2O2 + tRNA(Lys)_C10H17O10PR2(C5H8O6PR)n -> Diphosphate_H4O7P2 + AMP_C10H14N5O7P + L-Lysyl-tRNA_C16H29N2O11PR2(C5H8O6PR)n  (mitochondrion)
   Genes: PAS_chr1-1_0047

36. L-Lysine:tRNALys ligase (AMP-forming)
   ATP_C10H16N5O13P3 + L-Lysine_C6H14N2O2 + tRNA(Lys)_C10H17O10PR2(C5H8O6PR)n -> Diphosphate_H4O7P2 + AMP_C10H14N5O7P + L-Lysyl-tRNA_C16H29N2O11PR2(C5H8O6PR)n  (cytosol)
   Genes: PAS_chr3_0949

37. L-Alanine:tRNA(Ala) ligase (AMP-forming)
   ATP_C10H16N5O13P3 + L-Alanine_C3H7NO2 + tRNA(Ala)_C10H17O10PR2(C5H8O6PR)n -> Diphosphate_H4O7P2 + AMP_C10H14N5O7P + L-Alanyl-tRNA_C13H22NO11PR2(C5H8O6PR)n  (cytosol)
   Genes: PAS_chr3_0462

38. L-Alanine:tRNA(Ala) ligase (AMP-forming)
   ATP_C10H16N5O13P3 + L-Alanine_C3H7NO2 + tRNA(Ala)_C10H17O10PR2(C5H8O6PR)n -> Diphosphate_H4O7P2 + AMP_C10H14N5O7P + L-Alanyl-tRNA_C13H22NO11PR2(C5H8O6PR)n  (mitochondrion)

39. L-Valine:tRNAVal ligase (AMP-forming)
   ATP_C10H16N5O13P3 + L-Valine_C5H11NO2 + tRNA(Val)_C15H21N5O10PR(C5H8O6PR)n -> Diphosphate_H4O7P2 + AMP_C10H14N5O7P + L-Valyl-tRNA(Val)_C20H30N6O11PR(C5H8O6PR)n  (cytosol)
   Genes: PAS_chr3_0754

40. L-Valine:tRNAVal ligase (AMP-forming)
   ATP_C10H16N5O13P3 + L-Valine_C5H11NO2 + tRNA(Val)_C15H21N5O10PR(C5H8O6PR)n -> Diphosphate_H4O7P2 + AMP_C10H14N5O7P + L-Valyl-tRNA(Val)_C20H30N6O11PR(C5H8O6PR)n  (mitochondrion)
   Genes: PAS_chr3_0754

41. Asp-tRNA(Asn):L-glutamine amido-ligase (ADP-forming)
   ATP_C10H16N5O13P3 + H2O_H2O + L-Glutamine_C5H10N2O3 + L-Aspartyl-tRNA(Asn)_C14H22NO13PR2(C5H8O6PR)n -> ADP_C10H15N5O10P2 + Orthophosphate_H3O4P + L-Glutamate_C5H9NO4 + L-Asparaginyl-tRNA(Asn)_C14H23N2O12PR2(C5H8O6PR)n  (cytosol)
   Genes: PAS_chr2-1_0400

42. L-Glutamate:tRNA(Glu) ligase (AMP-forming)
   ATP_C10H16N5O13P3 + L-Glutamate_C5H9NO4 + tRNA(Glu)_C15H21N5O10PR(C5H8O6PR)n -> Diphosphate_H4O7P2 + AMP_C10H14N5O7P + L-Glutamyl-tRNA(Glu)_C20H28N6O13PR(C5H8O6PR)n  (cytosol)
   Genes: PAS_chr1-4_0598

43. Asp-tRNA(Asn):L-glutamine amido-ligase (ADP-forming)
   ATP_C10H16N5O13P3 + H2O_H2O + L-Glutamine_C5H10N2O3 + L-Aspartyl-tRNA(Asn)_C14H22NO13PR2(C5H8O6PR)n -> ADP_C10H15N5O10P2 + Orthophosphate_H3O4P + L-Glutamate_C5H9NO4 + L-Asparaginyl-tRNA(Asn)_C14H23N2O12PR2(C5H8O6PR)n  (mitochondrion)
   Genes: PAS_chr4_0705

44. L-Glutamate:tRNA(Glu) ligase (AMP-forming)
   ATP_C10H16N5O13P3 + L-Glutamate_C5H9NO4 + tRNA(Glu)_C15H21N5O10PR(C5H8O6PR)n -> Diphosphate_H4O7P2 + AMP_C10H14N5O7P + L-Glutamyl-tRNA(Glu)_C20H28N6O13PR(C5H8O6PR)n  (mitochondrion)
   Genes: PAS_chr1-1_0241

45. Glu-tRNA(Gln):L-glutamine amido-ligase(ADP-forming)
   ATP_C10H16N5O13P3 + H2O_H2O + L-Glutamine_C5H10N2O3 + L-Glutamyl-tRNA(Gln)_C20H28N6O13PR(C5H8O6PR)n -> ADP_C10H15N5O10P2 + Orthophosphate_H3O4P + L-Glutamate_C5H9NO4 + Glutaminyl-tRNA_C20H29N7O12PR(C5H8O6PR)n  (cytosol)
   Genes: PAS_chr2-1_0400

46. Glu-tRNA(Gln):L-glutamine amido-ligase(ADP-forming)
   ATP_C10H16N5O13P3 + H2O_H2O + L-Glutamine_C5H10N2O3 + L-Glutamyl-tRNA(Gln)_C20H28N6O13PR(C5H8O6PR)n -> ADP_C10H15N5O10P2 + Orthophosphate_H3O4P + L-Glutamate_C5H9NO4 + Glutaminyl-tRNA_C20H29N7O12PR(C5H8O6PR)n  (mitochondrion)
   Genes: PAS_chr4_0705

47. tRNA-uridine uracilmutase
   tRNA_C10H17O10PR2(C5H8O6PR)n <-> tRNAP  (mitochondrion)
   Genes: (PAS_chr2-1_0777) or (PAS_chr4_0178) or (PAS_chr2-1_0090)

48. S-Adenosyl-L-methionine:tRNA guanine N2-methyltransferase
   tRNA(Ala)_C10H17O10PR2(C5H8O6PR)n + S-Adenosyl-L-methionine_C15H22N6O5S <-> S-Adenosyl-L-homocysteine_C14H20N6O5S + tRNA containing N2-methylguanine_C11H16N5O8P(C5H8O6PR)n(C5H8O6PR)n  (mitochondrion)
   Genes: PAS_chr2-1_0090

49. L-Arginyl-tRNA:protein arginyltransferase
   Protein_C2H4NO2R(C2H2NOR)n + L-Arginyl-tRNA(Arg)_C21H33N9O11PR(C5H8O6PR)n -> tRNA(Arg)_C15H21N5O10PR(C5H8O6PR)n + L-Arginyl-protein_C8H16N5O3R(C2H2NOR)n  (cytosol)
   Genes: PAS_chr4_0401

50. L-Arginine:tRNA(Arg) ligase (AMP-forming)
   ATP_C10H16N5O13P3 + L-Arginine_C6H14N4O2 + tRNA(Arg)_C15H21N5O10PR(C5H8O6PR)n -> Diphosphate_H4O7P2 + AMP_C10H14N5O7P + L-Arginyl-tRNA(Arg)_C21H33N9O11PR(C5H8O6PR)n  (cytosol)
   Genes: PAS_chr3_0166